MNXR203579: reaction in the MetaNetX namespace

Reaction: NADH + a N-[omega-(9R,10R)-epoxy-13-oxo-(11E)-octadecenoyloxy]-acylsphing-4E-enine = a N-[omega-(9R,10R)-epoxy-(13R)-hydroxy-(11E)-octadecenoyloxy]-acylsphing-4E-enine + NAD(+)
Not balanced or not checked.
Compounds:
- NADH (MNXM10; chebi:57945), C21H27N7O14P2, charge -2, SMILES NC(=O)C1=CN([C@@H]2O[C@H](COP(=O)([O-])OP(=O)([O-])OC[C@H]3O[C@@H](N4C=NC5=C4N=CN=C5N)[C@H](O)[C@@H]3O)[C@@H](O)[C@H]2O)C=CC1
- a N-[omega-(9R,10R)-epoxy-13-oxo-(11E)-octadecenoyloxy]-acylsphing-4E-enine (MNXM158426; chebi:77892), C37H65NO7*, charge 0, SMILES CCCCCCCCCCCCC/C=C/[C@@H](O)[C@H](CO)NC(=O)[*]OC(=O)CCCCCCC[C@H]1O[C@@H]1/C=C/C(=O)CCCCC
- a N-[omega-(9R,10R)-epoxy-(13R)-hydroxy-(11E)-octadecenoyloxy]-acylsphing-4E-enine (MNXM158428; chebi:77891), C37H67NO7*, charge 0, SMILES CCCCCCCCCCCCC/C=C/[C@@H](O)[C@H](CO)NC(=O)[*]OC(=O)CCCCCCC[C@H]1O[C@@H]1/C=C/[C@H](O)CCCCC
- NAD(+) (MNXM8; chebi:57540), C21H26N7O14P2, charge -1, SMILES NC(=O)C1=CC=C[N+]([C@@H]2O[C@H](COP(=O)([O-])OP(=O)([O-])OC[C@H]3O[C@@H](N4C=NC5=C4N=CN=C5N)[C@H](O)[C@@H]3O)[C@@H](O)[C@H]2O)=C1

The same reaction in each source database:
- Rhea 82471: a N-[omega-(9R,10R)-epoxy-(13R)-hydroxy-(11E)-octadecenoyloxy]-acylsphing-4E-enine + NAD(+) = a N-[omega-(9R,10R)-epoxy-13-oxo-(11E)-octadecenoyloxy]-acylsphing-4E-enine + NADH + H(+)
